Receptor: LRP10
Organism: Homo sapiens
Protein name: Low-density lipoprotein receptor-related protein 10

Ligands in cell-cell communication lists:
1. APP (Amyloid-beta precursor protein): listed by CellTalkDB, ConnectomeDB2025, LIANA consensus; PMID 22734645
2. DSG2 (Desmoglein-2): listed by NicheNet v1; predicted
3. PCDH7 (Protocadherin-7): listed by NicheNet v1; predicted